Ucn
Organism: Mus musculus
Protein name: Urocortin

Receptors in cell-cell communication lists:
Crhr1 (Corticotropin-releasing hormone receptor 1): listed by Baccin 2020, Cain 2020, CellChatDB v2, CellTalkDB, ConnectomeDB2025, LIANA mouse consensus, NicheNet v1, OmniPath ligrecextra, Skelly 2018, Yuzwa 2016; UCN signalling; secreted signaling; KEGG: mmu04080; inferred from the human pair; stimulation; secreted ligand; curators' verdict: not expressed; PMID 11416224, 11123370, 15450949, 8612563, 9423932, 32004470
Crhr2 (Corticotropin-releasing hormone receptor 2): listed by Baccin 2020, Cain 2020, CellChatDB v2, CellTalkDB, ConnectomeDB2025, LIANA mouse consensus, NicheNet v1, OmniPath ligrecextra, Skelly 2018, Yuzwa 2016; UCN signalling; secreted signaling; KEGG: mmu04080; inferred from the human pair; stimulation; secreted ligand; curators' verdict: not expressed; PMID 21476084, 11123370, 11416224, 15450949, 8612563, 9423932, 10816663, 36335102, 32004470